A pathway in Arabidopsis thaliana.

Interactions (the order is not curated; it follows the arrows of the diagram):
1. Cytokinin [plant cell] leads to Cytokinin receptor
2. His (H) [plant cell] -- Asp (D) [plant cell]
3. PO4 -- His (H) [plant cell]
4. PO4 is converted to PO4 (inhibited by AHP6 [plant cell])
5. PO4 -- Asp (D) [plant cell]
6. Type-B ARR is converted to Type-A ARR
7. Type-B ARR -- PO4
8. Histidine Phosphotransmitter(HP) is converted to PO4
9. Histidine Phosphotransmitter(HP) -- PO4
10. Histidine Phosphotransmitter(HP) is converted to PO4 (inhibited by Type-A ARR)
11. Histidine Phosphotransmitter(HP) is converted to Histidine Phosphotransmitter (HP)
12. Histidine Phosphotransmitter (HP) is converted to Histidine Phosphotransmitter(HP)

Also drawn, without a connecting line: AHK1 [plant cell]; AHK2 [plant cell]; ARR8 (RR3) [nucleus]; ARR3 [nucleus]; AHK3 [plant cell]; ARR9 [nucleus]; ARR4 [nucleus]; ARR15 [nucleus]; ARR5 [nucleus]; AHK4 (WOL) [plant cell]; ARR16 [nucleus]; ARR6 [nucleus]; ARR17 [nucleus]; ARR7 [nucleus]; AHK5 [plant cell]; AHP4 [plant cell]; AHP1 [plant cell]; AHP2 [plant cell]; AHP5 [plant cell]; ARR13 [nucleus]; ARR1 [nucleus]; AHP3 [plant cell]; AHP-Like (AT4G04402) [plant cell]; ARR14 [nucleus]; ARR2 [nucleus]; ARR10 [nucleus]; ARR18 [nucleus]; ARR19 [nucleus]; ARR11 [nucleus]; ARR20 [nucleus]; ARR12 [nucleus]; ARR21 [nucleus]

Genes and proteins (33): HK2, HK1, HK3, WOL, HK5, HP6, AHP3, AHP2, AHP4, AHP5, AHP1, AT4G04402, ARR3, ARR4, RR5, ARR6, RR3, ARR15, RR16, ARR9, ARR7, RR17, RR1, RR2, RR10, ARR11, RR13, RR18, RR19, RR14, RR12, RR20, RR21

Metabolites: Cytokinin (CHEBI:23530), His (H) (CHEBI:15971), Asp (D) (CHEBI:17053)

Pathway name: Cytokinin signaling
Organism: Arabidopsis thaliana. WikiPathways WP2944.
Classified as: hormone signaling pathway

Cytokinin signaling pathway starts from receiving of the ligand (cytokinin) by the cytokinin receptors (a dimer), followed by a phosphate relay by acceptor and donor domains of the receptors and then the histidine phosphotransmitters (HPs). HPs activate the type-A and type-B Arabidopsis response regulators (ARRs) to initiate the downstream events in cytokinin mediated response. Caesar et al (2011) show receptor location in the endoplasmic reticulum membrane, though all the classical models show them on plasma membrane.

Paralogs from the A. thaliana genome for AHKs, AHPs, Type-A and Type-B ARRs were added as group members (not as members of complex) on the pathway diagram.

Diagram labels: Plant Cell; Nucleus; Cytosol
Notes on components:
- AHK2: Histidine Kinase 2
- AHK1: Histidine Kinase 1
- AHK3: Histidine Kinase 3
- AHK4 (WOL): Histidine Kinase 4
- AHK5: Histidine Kinase 5
- AHP6: histidine phosphotransfer protein 6
- AHP3: histidine phosphotransfer protein 3
- AHP2: histidine phosphotransfer protein 2
- AHP4: histidine phosphotransfer protein 4
- AHP5: histidine phosphotransfer protein 5
- AHP1: histidine phosphotransfer protein 1
- AHP-Like (AT4G04402): histidine phosphotransfer protein like
- ARR3: Type-A Arabidopsis (Arabidopsis thaliana) response regulator 3
- ARR4: Type-A Arabidopsis (Arabidopsis thaliana) response regulator 4
- ARR5: Type-A Arabidopsis (Arabidopsis thaliana) response regulator 3
- ARR6: Type-A Arabidopsis (Arabidopsis thaliana) response regulator 6
- ARR8 (RR3): Type-A Arabidopsis (Arabidopsis thaliana) response regulator 8
- ARR15: Type-A Arabidopsis (Arabidopsis thaliana) response regulator 15
- ARR16: Type-A Arabidopsis (Arabidopsis thaliana) response regulator 16
- ARR9: Type-A Arabidopsis (Arabidopsis thaliana) response regulator 9
- ARR7: Type-A Arabidopsis (Arabidopsis thaliana) response regulator 7
- ARR17: Type-A Arabidopsis (Arabidopsis thaliana) response regulator 17
- ARR1: Type-B Arabidopsis (Arabidopsis thaliana) response regulator 1
- ARR2: Type-B Arabidopsis (Arabidopsis thaliana) response regulator 2
- ARR10: Type-B Arabidopsis (Arabidopsis thaliana) response regulator 10
- ARR11: Type-B Arabidopsis (Arabidopsis thaliana) response regulator 11
- ARR13: Type-B Arabidopsis (Arabidopsis thaliana) response regulator 13
- ARR18: Type-B Arabidopsis (Arabidopsis thaliana) response regulator 18
- ARR19: Type-B Arabidopsis (Arabidopsis thaliana) response regulator 19
- ARR14: Type-B Arabidopsis (Arabidopsis thaliana) response regulator 14
- ARR12: Type-B Arabidopsis (Arabidopsis thaliana) response regulator 12
- ARR20: Type-B Arabidopsis (Arabidopsis thaliana) response regulator 20
- ARR21: Type-B Arabidopsis (Arabidopsis thaliana) response regulator 21
Literature for components:
- AHK1: PMID 18077346, 18441212, 15627710, 11717470, 10488240
- AHK3: PMID 21841169
- AHK4 (WOL): PMID 21841169
- ARR7: PMID 17061125
References:
- Tran LS et al. (2007) Functional analysis of AHK1/ATHK1 and cytokinin receptor histidine kinases in response to abscisic acid, drought, and salt stress in Arabidopsis. Proc Natl Acad Sci U S A. PMID 18077346
- Wohlbach DJ et al. (2008) Analysis of the Arabidopsis histidine kinase ATHK1 reveals a connection between vegetative osmotic stress sensing and seed maturation. Plant Cell. PMID 18441212
- Hao GP et al. (2004) [ATHK1 gene regulates signal transduction of osmotic stress in Arabidopsis thaliana]. Zhi Wu Sheng Li Yu Fen Zi Sheng Wu Xue Xue Bao. PMID 15627710
- Urao T et al. (2001) Plant histidine kinases: an emerging picture of two-component signal transduction in hormone and environmental responses. Sci STKE. PMID 11717470
- Urao T et al. (1999) A transmembrane hybrid-type histidine kinase in Arabidopsis functions as an osmosensor. Plant Cell. PMID 10488240
- Caesar K et al. (2011) Evidence for the localization of the Arabidopsis cytokinin receptors AHK3 and AHK4 in the endoplasmic reticulum. J Exp Bot. PMID 21841169
- Lee DJ et al. (2007) Genome-wide expression profiling of ARABIDOPSIS RESPONSE REGULATOR 7(ARR7) overexpression in cytokinin response. Mol Genet Genomics. PMID 17061125